Organism: Homo sapiens
Source: UniProt family, family

Members (11):
- KRTAP5-1, KRTAP5-10, KRTAP5-11, KRTAP5-2, KRTAP5-3, KRTAP5-4, KRTAP5-5, KRTAP5-6, KRTAP5-7, KRTAP5-8, KRTAP5-9

Category: KRTAP type 5